Caption: Biochemical reactions of the phosphatidylinositol 3′-OH kinase (PI3K)-Akt and Nuclear Factor-kappaB (NF-κB) pathway and its modularization. Modularization is based on the biological functionality and contiguity, where modeling biochemical reactions of the pathways via mass action law and Michaelis–Menten approximation (receptor) yields a nonlinear ordinary differential equation (ODE) model. Details are provided in the Materials and Methods section.
Paper: Complex Systems Biology Approach in Connecting PI3K-Akt and NF-κB Pathways in Prostate Cancer. Eswar Shankar, et al. Cells. 2019 Mar;8(3):201. PMC6468646, Figure 1
Pathway figure: Biochemical reactions of the phosphatidylinositol 3′-OH kinase (PI3K)-Akt and Nuclear Factor-kappaB (NFKB) pathway and its modularization
